RHEA:40011: (+)-copalyl diphosphate + H2O = manool + diphosphate

Left side:
- (+)-copalyl diphosphate [5α,9α,10β-labda-8(20),13-dien-15-yl diphosphate(3−)]: CHEBI:58635; formula C20H33O7P2, charge -3; SMILES C=C1CC[C@H]2C(C)(C)CCC[C@]2(C)[C@H]1CC/C(C)=C/COP(=O)([O-])OP(=O)([O-])[O-]
- H2O [water]: CHEBI:15377; formula H2O, charge 0; SMILES O
Right side:
- manool: CHEBI:76945; formula C20H34O, charge 0; SMILES C=C[C@](C)(O)CC[C@H]1C(=C)CC[C@H]2C(C)(C)CCC[C@]12C
- diphosphate [diphosphate(3−)]: CHEBI:33019; formula HO7P2, charge -3; SMILES O=P([O-])([O-])OP(=O)([O-])O
Reaction SMILES (left to right): [H][C@@]12CCC(=C)[C@H](CC/C(C)=C/COP(=O)([O-])OP(=O)([O-])[O-])[C@@]1(C)CCCC2(C)C.[H]O[H]>>[H][C@]1(CC[C@@](C)(O)C=C)C(=C)CC[C@@]2([H])C(C)(C)CCC[C@]12C.O=P([O-])([O-])OP(=O)([O-])O
Status: approved, chemically balanced.
Cross-references: MetaCyc RXN-12987

Enzymes curated in Swiss-Prot (1 proteins, 1 organisms):
- Mycobacterium tuberculosis (strain ATCC 25618 / H37Rv): Rv3378c, Tuberculosinyl adenosine transferase (P9WJ61; experimental; PMID:21290071)

Literature: PMID:21290071
